Coenzyme A biosynthesis in Lactiplantibacillus plantarum (strain ATCC BAA-793 / NCIMB 8826 / WCFS1) (Lactobacillus plantarum)

Class: Cofactor biosynthesis

Sub-pathway: CoA from (R)-pantothenate
Step 1 of 5: Pantothenate kinase, gene coaA (lp_0913), UniProt Q88Y75, EC 2.7.1.33
  (R)-pantothenate + ATP = (R)-4'-phosphopantothenate + ADP + H(+) [RHEA:16373]
  Location: Cytoplasm
Step 4 of 5: Phosphopantetheine adenylyltransferase, gene coaD (lp_2133), UniProt Q88VC8, EC 2.7.7.3
  (R)-4'-phosphopantetheine + ATP + H(+) = 3'-dephospho-CoA + diphosphate [RHEA:19801]
  Cofactors: Mg(2+)
  Location: Cytoplasm
  Evidence for the pathway: by sequence model
Step 5 of 5: Dephospho-CoA kinase, gene coaE (lp_1510), UniProt Q88WV3, EC 2.7.1.24
  3'-dephospho-CoA + ATP = ADP + CoA + H(+) [RHEA:18245]
  Location: Cytoplasm
  Evidence for the pathway: by sequence model
